# T-box(Phe) regulon

Organism: Streptococcus equi subsp. zooepidemicus MGCS10565
Source: RegPrecise 3
Regulator type: RNA regulatory element
Size: 2 genes in 1 operons
Method: comparative genomics reconstruction; positions are relative to the first gene's start codon

Regulated operons:
- pheS-pheT. Element: GAATAGCAGTCTATG... at -459 (score 40.9). Genes: pheS (Sez_0805): Phenylalanyl-tRNA synthetase alpha chain (EC 6.1.1.20); pheT (Sez_0806): Phenylalanyl-tRNA synthetase beta chain (EC 6.1.1.20).

Biological process: Amino acid metabolism
Effector: Phe-tRNA
Regulator family: RF00230
Regulog: T-box(Phe) - Streptococcaceae
